One lipid class (a kind of Fatty acyl-CoAs), from SwissLipids.
SMILES: [C@@H]1(N2C3=C(C(=NC=N3)N)N=C2)O[C@H](COP(OP(OCC([C@H](C(NCCC(NCCSC(=O)C(*)O)=O)=O)O)(C)C)(=O)[O-])(=O)[O-])[C@H]([C@H]1O)OP([O-])([O-])=O

Together, these records describe 2-hydroxy-fatty acyl-CoA.